KojR regulon
Anoxybacillus flavithermus WK1, RegPrecise 3

Biological process: Kojibiose utilization
Effector: Kojibiose
Regulator family: LacI
Regulator locus tag: Aflv_2026
Regulog: KojR - Bacillales
Regulator type: Transcription factor
Regulation mode: repressor
Size: 6 genes in 2 operons
Method: comparative genomics reconstruction; positions are relative to the first gene's start codon

Regulated operons:
Operon kojP-pgmB-kojE-kojF-kojG
  Site: AATCCGAAACGTTTTGGGAA at -13 (score 6.8)
  kojP (Aflv_2025): Kojibiose phosphorylase (EC 2.4.1.230)
  pgmB (Aflv_2024): Beta-phosphoglucomutase (EC 5.4.2.6)
  kojE (Aflv_2023): Kojibiose ABC transporter, substrate-binding protein
  kojF (Aflv_2022): Kojibiose ABC transporter, permease protein 1
  kojG (Aflv_2021): Kojibiose ABC transporter, permease protein 2
Operon kojR
  Site: AATCCGAAACGTTTTGGAGG at -13 (score 7.2)
  kojR (Aflv_2026): Kojibiose transcriptional regulator KojR, LacI family
